Protein lipoylation via exogenous pathway in Escherichia coli (strain 55989 / EAEC)

Class: Protein modification

Sub-pathway: protein N(6)-(lipoyl)lysine from lipoate
Step 1 of 2: Lipoate-protein ligase A, gene lplA (EC55989_5048), UniProt B7LEN2, EC 6.3.1.20
  L-lysyl-[lipoyl-carrier protein] + (R)-lipoate + ATP = N(6)-[(R)-lipoyl]-L-lysyl-[lipoyl-carrier protein] + AMP + diphosphate + H(+) [RHEA:49288]
  Location: Cytoplasm
  Evidence for the pathway: by sequence model
Step 2 of 2: Lipoate-protein ligase A, gene lplA (EC55989_5048), UniProt B7LEN2, EC 6.3.1.20
  L-lysyl-[lipoyl-carrier protein] + (R)-lipoate + ATP = N(6)-[(R)-lipoyl]-L-lysyl-[lipoyl-carrier protein] + AMP + diphosphate + H(+) [RHEA:49288]
  Location: Cytoplasm
  Function: Catalyzes both the ATP-dependent activation of exogenously supplied lipoate to lipoyl-AMP and the transfer of the activated lipoyl onto the lipoyl domains of lipoate-dependent enzymes.
  Evidence for the pathway: by sequence model
